a cis-delta11-3-hydroxyC30:1-[acp] (cpd28442) in ModelSEED biochemistry

formula C44H82N3O10PR2S, charge 0; SMILES *[NH2+][C@@H](COP(=O)([O-])OCC(C)(C)[C@@H](O)C(=O)NCCC(=O)NCCSC(=O)C[C@H](O)CCCCCCC/C=C\CCCCCCCCCCCCCCCCCC)C(*)=O

Synonyms: cis-delta11-3-hydroxymelissoyl-ACPs

MetaCyc cis-delta11-3-hydroxymelissoyl-ACPs

Formed in:
- NADPH + H+ + a cis-delta11-3-oxo-C30:1-[acp] <=> NADP + a cis-delta11-3-hydroxyC30:1-[acp] (rxn26571, EC 1.1.1.100)
Consumed in:
- a cis-delta11-3-hydroxyC30:1-[acp] <=> H2O + a trans-delta2-cis-delta11-C30:2-[acp] (rxn26583)